Pathway figure: Ras signaling pathways
Paper: Does Ras Activate Raf and PI3K Allosterically?. Ruth Nussinov, et al. Front Oncol. 2019;9:1231. PMC6874141, Figure 1
Automatic matches of the figure's words to Homo sapiens gene names (unchecked): RARA, RASSF5, EGFR, MST1

Caption: Ras signaling pathways. Ras forms nanoclusters and promotes Raf dimerization in the Raf/MEK/ERK (MAPK) pathway (lower left). Monomeric Raf is autoinhibited in cytosol, and the high-affinity Ras–RBD interaction releases the autoinhibition, activating Raf through side-by-side dimerization. PI3Kα is allosterically activated by EGFR (middle). The C-terminal phosphorylated tyrosine motif of EGFR liberates the SH2 domains of p85α regulatory subunit from the p110α catalytic subunit, releasing the autoinhibition of PI3Kα. Ras binding is not link to the allosteric activation of PI3Kα, but its binding contributes to further increase in the residence time of active PI3Kα at the membrane. NORE1A (RASSF5) is an adaptor protein and autoinhibited by its RA domain interacting with its SARAH domain (upper right). In the presence of proximal Ras molecules, the Ras–RA interaction liberates NORE1A SARAH to recruit MST1/2 SARAH, promoting MST1/2 dimerization through their kinase domains that activates MST1/2 via cross phosphorylation. In the presence of Hippo signal, the active MST1/2 kinase promotes phosphorylation cascade signal, leading to YAP1 phosphorylation and degradation that result in tumor suppressing.
